EC 4.2.3.165: (1R,4R,5S)-(-)-guaia-6,10(14)-diene synthase (BRENDA)

Protein:
- Fusarium mangiferae, Fusarium proliferatum [Burkhardt 2016]
- STC5 (S0ENM8) (the original STC5 from Fusarium fujikuroi is inactive because of a critically naturally occuring mutation at position 288 in STC5 that leads to an asparagine to lysine exchange in the NSE triad. Sequence correction by site-directed mutagenesis (K288N) restores activity); Fusarium fujikuroi, Fusarium fujikuroi IMI 58289 [Burkhardt 2016]

Natural substrates and products:
- (2E,6E)-farnesyl diphosphate -> (1R,4R,5S)-(-)-guaia-6,10(14)-diene + diphosphate; Fusarium proliferatum, Fusarium mangiferae, Fusarium fujikuroi, Fusarium fujikuroi IMI 58289 [Burkhardt 2016]

Substrates and products:
- (2E,6E)-farnesyl diphosphate -> (1R,4R,5S)-(-)-guaia-6,10(14)-diene + diphosphate (no activity with geranyl diphosphate and geranylgeranyl diphosphate; product: (1R,4R,5S)-(-)-guaia-6,10(14)-diene i.e. (1R)-1-methyl-4-methylidene-7-(propan-2-yl)-1,2,3,3a,4,5,6,8a-octahydroazulene i.e. (1R)-7-isopropyl-1-methyl-4-methylene-1,2,3,3a,4,5,6,8a-octahydroazulene); Fusarium proliferatum, Fusarium mangiferae [Burkhardt 2016]
- (2E,6E)-farnesyl diphosphate -> (1R,4R,5S)-(-)-guaia-6,10(14)-diene + diphosphate (the original STC5 from Fusarium fujikuroi is inactive because of a critically naturally occuring mutation at position 288 in STC5 that leads to an asparagine to lysine exchange in the NSE triad. Sequence correction by site-directed mutagenesis (K288N) restores activity. No activity with geranyl diphosphate and geranylgeranyl diphosphate; product: (1R,4R,5S)-(-)-guaia-6,10(14)-diene = (1R)-1-methyl-4-methylidene-7-(propan-2-yl)-1,2,3,3a,4,5,6,8a-octahydroazulene i.e. (1R)-7-isopropyl-1-methyl-4-methylene-1,2,3,3a,4,5,6,8a-octahydroazulene); Fusarium fujikuroi, Fusarium fujikuroi IMI 58289 [Burkhardt 2016]

Variants:
- K288N (the original STC5 from Fusarium fujikuroi is inactive because of a critically naturally occuring mutation at position 288 in STC5 that leads to an asparagine to lysine exchange in the NSE triad. Sequence correction by site-directed mutagenesis restores activity); Fusarium fujikuroi [Burkhardt 2016]

Temperature optimum:
- 28 °C (assay); Fusarium proliferatum, Fusarium mangiferae, Fusarium fujikuroi [Burkhardt 2016]

Cloning:
- overexpression in Escherichia coli; Fusarium proliferatum, Fusarium mangiferae, Fusarium fujikuroi [Burkhardt 2016]

Names used:
- STC5; Fusarium proliferatum, Fusarium mangiferae, Fusarium fujikuroi [Burkhardt 2016]

References:
[Burkhardt 2016] Burkhardt, I.; Siemon, T.; Henrot, M.; Studt, L.; Rosler, S.; Tudzynski, B.; Christmann, M.; Dickschat, J.S. Mechanistic Characterisation of two sesquiterpene cyclases from the plant pathogenic fungus Fusarium fujikuroi (2016), Angew. Chem. Int. Ed. Engl., 55, 8748-8751.